Relations of Homo sapiens AOC4P in Comparative Toxicogenomics Database, through Pathway Commons
Pathway Commons computed the links between genes from records about chemicals. Many just mean that two genes share a chemical or a treatment in the cited papers.

AOC4P controls expression of CCND1; CTNNB1; MMP2; MMP9; MYC.
AOC4P is affected by N-Nitrosopyrrolidine [PMID 32234424]; O-methyleugenol [PMID 32234424]; aristolochic acid A [PMID 33212167]; benzo[a]pyrene [PMID 27901495, 32234424]; bisphenol A [PMID 31601247]; crocidolite asbestos [PMID 29523930]; fulvestrant [PMID 31601247]; obeticholic acid [PMID 27939613]; tebuconazole [PMID 30458266]; temozolomide [PMID 31758290].